Tetrahydrofolate interconversion in Haemophilus influenzae (strain 86-028NP)

Class: One-carbon metabolism

Member: Bifunctional protein FolD, gene folD (NTHI0864), UniProt Q4QMI7, EC 1.5.1.5, 3.5.4.9
  (6R)-5,10-methylene-5,6,7,8-tetrahydrofolate + NADP(+) = (6R)-5,10-methenyltetrahydrofolate + NADPH [RHEA:22812]
  (6R)-5,10-methenyltetrahydrofolate + H2O = (6R)-10-formyltetrahydrofolate + H(+) [RHEA:23700]
  Function: Catalyzes the oxidation of 5,10-methylenetetrahydrofolate to 5,10-methenyltetrahydrofolate and then the hydrolysis of 5,10-methenyltetrahydrofolate to 10-formyltetrahydrofolate.
  Evidence for the pathway: by sequence model
Member: Serine hydroxymethyltransferase, gene glyA (NTHI1054), UniProt Q4QM19, EC 2.1.2.1
  (6R)-5,10-methylene-5,6,7,8-tetrahydrofolate + glycine + H2O = (6S)-5,6,7,8-tetrahydrofolate + L-serine [RHEA:15481]
  Cofactors: pyridoxal 5'-phosphate
  Location: Cytoplasm
  Evidence for the pathway: by sequence model
